Organisms with evidence: Arabidopsis thaliana, Nicotiana tabacum
Source: PlantCyc 17.0

Steps:
1. uroporphyrinogen-III + 4 H+ => coproporphyrinogen III + 4 CO2 (EC 4.1.1.37)
   enzyme: uroporphyrinogen decarboxylase [Nicotiana tabacum], encoded by UROD; evidence: PMID 7599310. Note: A gene (UROD) encoding for the Nicotiana tabacum uroporphyrinogen decarboxylase was overexpressed and purified from E. coli extracts. The recombinant protein was demonstrated to have the predicted enzymatic activity and could catalyze the conversion of octacarboxylic porphyrin: uroporphyrinogen III, to the tetracarboxylic porphyrin: coproporphyrinogen III. The reaction involve successive decarboxylation steps; several reaction intermediates have been detected by HPLC which presumable represent the hepta-, hexa- and pentacarboxylic porphyrin intermediates. The exact sequence of decarboxylation events - if it exists - has not been specified.
   enzyme: uroporphryinogen decarboxylase [Zea mays], encoded by Zm00001d029074
2. coproporphyrinogen III + dioxygen + 2 H+ => protoporphyrinogen IX + 2 CO2 + 2 H2O (EC 1.3.3.3)
   enzyme: coproporphyrinogen III oxidase [Chlamydomonas reinhardtii], encoded by Cre02.g085450
   enzyme: coproporphyrinogen oxidase [Zea mays], encoded by Zm00001d026277; located in plastid stroma; evidence: PMID 20089766. Note: CPX2 does not have a transit peptide characteristic for plastid, and in assays using fluoresenct tagged-protein, is localized to mitochondria, and not plastids.
   enzyme: coproporphyrinogen III oxidase [Glycine max], encoded by G-9144; evidence: PMID 8219054. Note: The Glycine max gene CPO encodes for a coproporphyrinogen III oxidase (CPO) found in etioplasts. The gene was overexpressed in E. coli using a construct that mostly contains the coding sequence for the mature protein (pMACO2) and not the targeting sequence (contained in construct pMACO1). Whereas the protein molecular mass on SDS-PAGE gels was determined to be 37 kDa, its native molecular mass was assessed at 66 kDa, indicating that the native protein is a dimer, as was reported for the yeast and mouse liver enzymes [PMID 3516695, 2540974]. The enzyme was purified to homogeneity and studied for its catalytic properties. The pH optimum was assessed at 7.0 in potassium phosphate buffer compared to pH 7.4 and pH 7.6 for the rat liver and yeast enzymes, respectively [PMID 666752, 3516695].
   enzyme: coproporphyrinogen III oxidase [Arabidopsis thaliana], encoded by HEMF1 (AT1G03475); evidence: PMID 16244444, 1148187. Note: The Arabidopsis thaliana gene HEMF1 was heterologously expressed into the hemF Saccharomyces cerevisiae mutant strain lacking endogenous coproporphyrinogen III oxidase activity, and was shown to fully complement the mutation.
   enzyme: coproporphyrinogen oxidase [Zea mays], encoded by Zm00001d002358
3. protoporphyrinogen IX + 3 dioxygen => protoporphyrin IX + 3 hydrogen peroxide (EC 1.3.3.4)
   enzyme: protoporphyrinogen oxidase [Chlamydomonas reinhardtii], encoded by Cre09.g396300
   enzyme: protoporphyrinogen oxidase [Arabidopsis thaliana], encoded by PPOX (AT4G01690); evidence: PMID 8982084. Note: The Arabidopsis thaliana gene PPOX was heterologously expressed into the hemG E. coli mutant strain lacking the endogenous protoporphyrinogen oxidase enzyme, and was shown to fully complement the mutation.
   enzyme: protoporphyrinogen IX oxidase [Nicotiana tabacum], encoded by PPXII; inhibited by acifluorfen; evidence: PMID 9238074. Note: The Nicotiana tabacum gene PPXII which shared sequence similarities with other plant and bacterial protoporphyrinogen IX oxidases (PPOX) was expressed in E. coliand shown to indeed possess PPOX activity. This enzyme (isozyme II) was found to be located in mitochondria whilst another isoform (isozyme I, see protoporphyrinogen IX oxidase isozyme I), whose activity was unfortunately not confirmed, was found to be located in the plastids.
4. protoporphyrin IX + Fe2+ <=> protoheme + 2 H+ (EC 4.98.1.1)
   enzyme: ferrochelatase [Arabidopsis thaliana], encoded by AT5G26030; evidence: PMID 8175771, 11602264, 9753778, 12374307, 17416636. Note: The cDNA encoding ferrochelatase I (FC1), one out of two ferrochelatases found in the genome of Arabidopsis thaliana has been isolated and partially characterized. FC1 catalyzes the last step of the heme biosynthesis, i.e. the insertion of ferrous iron into protoporphyrin IX to form protoheme. The molecular function could be confirmed by functional complementation of a yeast mutant lacking ferrochelatase activity. FC1 has been demonstrated to be located in chloroplasts more specifically in the thylakoid and the envelope. Ferrochelatase 1 is expressed in all tissues of the plant, especially high in roots and flowers. The difference in expression pattern and localization between the two ferrochelatases has been interpreted as a division of the corresponding function. FC1 has been shown to be co-expressed with the entry enzyme of the tetrapyrrole biosynthesis I (from glutamate), i.e. glutamyl-tRNA reductase (HEMA2) and is involved under normal conditions in heme biosynthesis in non-photosynthetic tissues. However, under oxidative stress, FC1 together with HEMA2 is induced in photosynthetic tissues and contributes to heme supply for defensive hemoproteins such as cytochrome P450's.
   enzyme: ferrochelatase [Arabidopsis thaliana], encoded by AT2G30390; evidence: PMID 11602264, 9753778, 17416636, 12374307. Note: The cDNA encoding ferrochelatase II (FC2), one out of two ferrochelatases found in the genome of Arabidopsis thaliana has been isolated and partially characterized. FC2 catalyzes the last step of the heme biosynthesis, i.e. the insertion of ferrous iron into protoporphyrin IX to form protoheme. The molecular function could be confirmed by functional complementation of a yeast mutant lacking ferrochelatase activity. FC2 has been demonstrated to be located in chloroplasts more specifically in the thylakoid, the stroma and the envelope. Ferrochelatase 2 is expressed in aerial and green tissues of the plant, but not in roots. The difference in expression pattern and localization between the two ferrochelatases has been interpreted as a division of the corresponding function. FC2 has been shown to be correlated with the entry enzyme of the tetrapyrrole biosynthesis I (from glutamate), i.e. glutamyl-tRNA reductase (HEMA1) and is involved under normal conditions in heme biosynthesis in photosynthetic tissues. However, under oxidative stress, FC2 together with HEMA1 is down-regulated and their function is partly adopted by the other pair of ferrochelatase and glutamyl-tRNA reductase FC1 and HEMA 2.

Genes (12): UROD, Zm00001d029074, Cre02.g085450, Zm00001d026277, G-9144, HEMF1, Zm00001d002358, Cre09.g396300, PPOX, PPXII, AT5G26030, AT2G30390

This is the pathway heme b biosynthesis I (aerobic)

Identifier: HEME-BIOSYNTHESIS-II
Pathway class: Heme b Biosynthesis
Part of: superpathway of heme b biosynthesis from glutamate
Linked pathways: protoporphyrin IX -> 3,8-divinyl-chlorophyllide a biosynthesis I (aerobic, light-dependent); protoheme -> protoheme + (2E,6E)-farnesyl pyrophosphate + H2O => ferroheme o + pyrophosphate
Expected taxonomic range: Pseudomonadota; Metazoa; Fungi; Euglenozoa
References: PMID 11517729, 8219054, 12177321, 13680202, 15642094, 15078855, 14681421, 16093570, 17416636, 9006913, 8982084, 12114526

Summary:
General background: Heme (protoheme, heme b) is an iron-containing prosthetic group found in many essential proteins including cytochromes and heme-containing globins. It is a porphyrin member of the cyclic tetrapyrroles. It is biosynthesized as protoheme, but different derivatives of protoheme can be formed that differ in modifications to the porphyrin ring, including how it is bound to the protein, such as for instance in heme o or heme d. The protoheme biosynthetic pathway shown here for plants is generally found in archae and some bacteria (including ECOLI) [PMID 13680202] [PMID 12177321] [PMID 16093570]. In all these organisms the tetrapyrrole biosynthesis pathway starts with glutamate (see tetrapyrrole biosynthesis I (from glutamate)). Plants biosynthesize heme and compounds derived from heme via glutamate for various biological functions such as photosynthetic and respiratory cytochromes (energy transduction), oxidases (catalase, peroxidase) employed for scavenging reactive oxygen species (ROS), hemoglobin including leghemoglobin (oxygen homeostasis) and cytochrome P450 for the production of specialized (secondary) metabolites [PMID 17416636]. There is a similar pathway for the biosynthesis of heme in E.coli and several other species of bacteria. However, it includes an enzyme, anaerobic coproporphyrinogen III oxidase (EC 1.3.99.22), that can catalyze the transition from coproporphyrinogen III to protoporphyrinogen IX without the need for molecular oxygen. This enzyme is found in many bacteria, but does not appear to be present in archaea or eukarya (the only reference for the enzyme in a eukaryote is in the organism Tetrahymena thermophila, but this finding is based on sequence analysis alone, and has not been verified biochemically) [PMID 12114526]. About the pathway: There are several branchpoints along the way from glutamate to heme that give rise to various other essential, structural related compounds of heme. One branch point at uroporphyrinogen-III leads to biosynthesis of siroheme (see siroheme biosynthesis), a heme-like prosthetic group that is found in only two but indispensable plant enzymes, sulfite and nitrite reductases [PMID 9006913]. A second branch point at protoporphyrin IX leads to biosynthesis of chlorophyll in plants (see 3,8-divinyl-chlorophyllide a biosynthesis I (aerobic, light-dependent)) and bacteriochlorophyll in photosynthetic bacteria. Two enzymes at that branchpoint, i.e. ferrochelatase [PMID 17416636] and Mg-chelatase decide whether protoporphyrin IX is channeled towards Mg-containing chlorophyllides or Fe-containing hemes. The two ferrochelatases (FC1 and FC2) found in Arabidopsis thaliana have been identified and characterized. The difference in expression pattern and localization between the two ferrochelatases has been interpreted as a division of the corresponding function. FC1 has been shown to be co-expressed with the entry enzyme of the tetrapyrrole biosynthesis I (from glutamate), i.e. glutamyl-tRNA reductase (HEMA2) and is involved under normal conditions in heme biosynthesis in non-photosynthetic tissues. However, under oxidative stress, FC1 together with HEMA2 is induced in photosynthetic tissues and contributes to heme supply for defensive hemoproteins such as cytochrome P450's. The other cooperative pair, i.e. FC2 and HEMA1 is involved under normal conditions in heme biosynthesis in photosynthetic tissues [PMID 17416636]. Two more enzymes involved in the heme biosynthesis have been characterized in Arabidopsis thaliana so far. Coproporphyrinogen III oxidase, which forms protoporphyrinogen IX by oxidative decarboxylation and protoporphyrinogen oxidase generating protoporphyrin IX the aforementioned branchpoint compound of the pathway [PMID 8982084].
